Tetracaine (USP/INN)
KEGG drug D00551
Also called: Amethocaine; Amethocaine (TN)

[Properties]
* Formula: C15H24N2O2
* Exact mass: 264.1838
* Mol weight: 264.36

[Efficacy]
* Anesthetic (topical)

[Targets]
* SCN1A
* SCN2A
* SCN3A
* SCN4A
* SCN5A
* SCN8A
* SCN9A
* SCN10A
* SCN11A

[Pathways of the targets]
* Dopaminergic synapse (hsa04728)

[Class]
* Neuropsychiatric agent
* DG02030  Anesthetics
* DG01675  Local anesthetic
* DG01674  Esterified local anesthetic

[Classification]
* Anatomical Therapeutic Chemical (ATC) classification > C CARDIOVASCULAR SYSTEM > C05 VASOPROTECTIVES > C05A AGENTS FOR TREATMENT OF HEMORRHOIDS AND ANAL FISSURES FOR TOPICAL USE > C05AD Local anesthetics > C05AD02 Tetracaine
* Anatomical Therapeutic Chemical (ATC) classification > D DERMATOLOGICALS > D04 ANTIPRURITICS, INCL. ANTIHISTAMINES, ANESTHETICS, ETC. > D04A ANTIPRURITICS, INCL. ANTIHISTAMINES, ANESTHETICS, ETC. > D04AB Anesthetics for topical use > D04AB06 Tetracaine
* Anatomical Therapeutic Chemical (ATC) classification > N NERVOUS SYSTEM > N01 ANESTHETICS > N01B ANESTHETICS, LOCAL > N01BA Esters of aminobenzoic acid > N01BA03 Tetracaine
* Anatomical Therapeutic Chemical (ATC) classification > S SENSORY ORGANS > S01 OPHTHALMOLOGICALS > S01H LOCAL ANESTHETICS > S01HA Local anesthetics > S01HA03 Tetracaine
* Drug groups > Neuropsychiatric agent > DG02030  Anesthetics > DG01675  Local anesthetic > DG01674  Esterified local anesthetic > DG00296  Tetracaine
* Target-based classification of drugs > Ion channels > Voltage-gated ion channels > Sodium channels > SCN1A
* Target-based classification of drugs > Ion channels > Voltage-gated ion channels > Sodium channels > SCN2A
* Target-based classification of drugs > Ion channels > Voltage-gated ion channels > Sodium channels > SCN3A
* Target-based classification of drugs > Ion channels > Voltage-gated ion channels > Sodium channels > SCN4A
* Target-based classification of drugs > Ion channels > Voltage-gated ion channels > Sodium channels > SCN5A
* Target-based classification of drugs > Ion channels > Voltage-gated ion channels > Sodium channels > SCN8A
* Target-based classification of drugs > Ion channels > Voltage-gated ion channels > Sodium channels > SCN9A
* Target-based classification of drugs > Ion channels > Voltage-gated ion channels > Sodium channels > SCN10A
* Target-based classification of drugs > Ion channels > Voltage-gated ion channels > Sodium channels > SCN11A

[Comment]
* Ester-type
* Same as: C07526
* ATC code: C05AD02 D04AB06 N01BA03 S01HA03
* Chemical structure group: DG00296
* Product (DG00296): D00741<US>

[Cross-references]
* CAS: 94-24-6
* PubChem: 7847617
* ChEBI: 9468
* PDB-CCD: TE4[PDBj]
* LigandBox: D00551
* NIKKAJI: J3.945D
